Reaction: (S)-carnitinyl-CoA (MNXM3411) = (R)-carnitinyl-CoA (MNXM728470)
Mass and charge balanced.
Compounds:
- (S)-carnitinyl-CoA (MNXM3411; chebi:62047), C28H46N8O18P3S, charge -3, SMILES CC(C)(COP(=O)([O-])OP(=O)([O-])OC[C@H]1O[C@@H](N2C=NC3=C2N=CN=C3N)[C@H](O)[C@@H]1OP(=O)([O-])[O-])[C@@H](O)C(=O)NCCC(=O)NCCSC(=O)C[C@H](O)C[N+](C)(C)C
- (R)-carnitinyl-CoA (MNXM728470; chebi:60932), C28H46N8O18P3S, charge -3, SMILES CC(C)(COP(=O)([O-])OP(=O)([O-])OC[C@H]1O[C@@H](N2C=NC3=C2N=CN=C3N)[C@H](O)[C@@H]1OP(=O)([O-])[O-])[C@@H](O)C(=O)NCCC(=O)NCCSC(=O)C[C@@H](O)C[N+](C)(C)C

The same reaction in each source database:
- BiGG: D-carnitinyl-CoA = L-Carnitinyl-CoA
- MetaCyc: (S)-carnitinyl-CoA <=> (R)-carnitinyl-CoA
- Rhea: (R)-carnitinyl-CoA = (S)-carnitinyl-CoA
- ModelSEED: Carnitinyl-CoA = D-carnitinyl-CoA

Names: Carnitine-CoA racemase; carnitine racemase; carnityl-CoA epimerase; CARNCOARACE-RXN.c; carnitine-CoA racemase
EC numbers: 5.-.-.-; 5.1.1
Source identifiers: BiGG CRNCAR, MetaCyc CARNCOARACE-RXN, Rhea 30539, ModelSEED rxn08256
MetaNetX MNXR151595
